Ubiquitylation in immune defence and pathogen evasion
The role of ubiquitylation in immune defence and pathogen evasion. Xiaomo Jiang, et al. Nat Rev Immunol. ;12(1):10.1038/nri3111. PMC3864900, F6

Stimulation of the T cell receptor (TCR) leads to the recruitment and activation of protein kinase Cθ (PKCθ), which in turn recruits a protein complex comprising CARMA1, BCL-10 and MALT1. MALT1 binds to and activates TNF receptor-associated factor 6 (TRAF6), which then activates nuclear factor-κB (NF-κB) and mitogen-activated protein kinases (MAPKs) through K63-linked polyubiquitylation. Proper T cell activation requires both TCR stimulation and co-stimulatory signals. In the absence of co-stimulation, several E3 ligases (such as GRAIL, CBL-B and ITCH) keep T cell activation in check by targeting multiple stages of the TCR signalling pathway, including the TCR complex and downstream signalling molecules, such as PKCθ. Co-stimulatory signals release the inhibition of TCR signalling mediated by E3 ligases.

Candidate Homo sapiens genes, from OCR of the figure and alias matching: CD28, ITCH, MALT1, BCL10, TRAF6
